IL-6 induces FGL1 expression through the STAT3 pathway to mediate the occurrence of EMT in NSCLC cells
IL-6 promotes metastasis and EMT of non-small cell lung cancer cells by up-regulating FGL1 via STAT3 pathway. Jing Liu, et al. Transl Cancer Res. 2025 Jul 27;14(7). PMC12335700, F8

IL-6 induces FGL1 expression through the STAT3 pathway to mediate the occurrence of EMT in NSCLC cells. EMT, epithelial-mesenchymal transition; NSCLC, non-small cell lung cancer

Possible Homo sapiens genes, matched automatically to the figure's text: FGL1, STAT3, CDH1, CDH2
